Vash1 (MGI:MGI:2442543)
GO-CAM causal activity model. Organism: Mus musculus.

Annotated activities:
- Vash1 acts causally upstream of or within regulation of cellular senescence [PMID 23056314]
- Vash1 acts causally upstream of or within negative regulation of endothelial cell proliferation [PMID 19204325]
- Vash1 acts causally upstream of or within negative regulation of angiogenesis [PMID 19204325]
- Vash1 acts causally upstream of or within positive regulation of gene expression [PMID 23056314]
- Vash1 acts causally upstream of or within negative regulation of endothelial cell migration [GO_REF:0000008]
- Vash1 acts causally upstream of or within placenta blood vessel development [PMID 25184477]
- Vash1 acts causally upstream of or within response to wounding [PMID 23056314]
- Vash1 acts causally upstream of or within labyrinthine layer blood vessel development [PMID 25184477]
- Vash1 acts causally upstream of or within negative regulation of lymphangiogenesis [PMID 20133819]
- Vash1 acts causally upstream of or within angiogenesis [PMID 15467828]
Other statements:
- Vash1 (located in apical part of cell) [GO_REF:0000008]
- Vash1 (located in cytoplasm) [PMID 15467828]
- Vash1 (located in extracellular region) [GO_REF:0000008]